FLII
Organism: Homo sapiens
Identifier: Q13045
Protein name: Protein flightless-1 homolog

Regulation collected from pathway and interaction resources:
1. SGK3 (Serine/threonine-protein kinase Sgk3) activates FLII [HPRD, PhosphoSite, REACH, SIGNOR, Wang, dbPTM, iPTMnet, phosphoELM; PMID 19293151, 33330501, 17081983]
2. ULK1 (Serine/threonine-protein kinase ULK1) acts on FLII [PhosphoSite, REACH; PMID 29898994, 33330501]
3. Signalling regulators without a cited paper, each acts on FLII: AKT1 [PhosphoSite]
4. FOXP3 (Forkhead box protein P3) regulates transcription of FLII [HTRIdb; PMID 20554955]
5. Transcription factors without a cited paper, each regulates transcription of FLII: SPI1 [PAZAR, RegNetwork, TRED, DoRothEA confidence A]
6. Phosphorylation at Ser64 by ULK1 [PhosphoSite, REACH; PMID 33330501]
7. Phosphorylation at Ser436 by SGK3 [HPRD, PhosphoSite, REACH, SIGNOR, dbPTM, phosphoELM; PMID 19293151, 33330501, 17081983]; AKT1 [PhosphoSite]
8. Phosphorylation at Thr818 by SGK3 [PhosphoSite, REACH, SIGNOR, dbPTM; PMID 19293151, 33330501]
9. Binding partners, no direction known: DLST [HPRD, SPIKE; PMID 16169070]; ESR1 [HINT, HPRD; PMID 14966289, 19720835]; LRRFIP1 [HINT, HPRD, IntAct, Lit-BM-17, SPIKE; PMID 10366446, 33961781, 9525888, 9671805, 19265123, 26496610]; LRRFIP2 [HINT, HPRD, Lit-BM-17; PMID 10366446, 33961781, 19265123]

Intercellular roles and location: intracellular